# PRL signalling
Organism: Mus musculus
Source: CellChatDB v2

Ligand -> receptor pairs (+ joins subunits):
1. Prl -> Prlr (secreted signaling; KEGG: mmu04060; PMID 23192981)

Ligand-side genes: Prl (Prolactin)
Receptor genes: Prlr (Prolactin receptor)